# CALCOCO1-ESR1-NCOA2 complex

Organism: Homo sapiens
Source: CORUM
Cell line: MCF-7 cells; LNCaP cells
Purification: chromatin immunoprecipitation assay
Reference: PMID 14690606

Formation of the protein complex is strongly enhanced by ligand (estrogen).

Subunits (3):
- ESR1 (estrogen receptor 1): Estrogen receptor
- CALCOCO1 (calcium binding and coiled-coil domain 1): Calcium-binding and coiled-coil domain-containing protein 1
- NCOA2 (nuclear receptor coactivator 2): Nuclear receptor coactivator 2

Synonyms: CoCoA-ESR1-GRIP1 complex
Functions: nucleus; cellular response to hormone stimulus; response to estrogen; positive regulation of DNA-templated transcription
Drugs: Using luciferase reporter gene experiments in CV-1 cells, it was shown that estradiol (E2) increases the activity of the CALCOCO1-ESR1-NCOA2 complex (PMID: 14690606).
